EC 3.5.1.14: N-acyl-aliphatic-L-amino acid amidohydrolase (BRENDA) (part 4 of 5)
Reaction: an N-acetyl-L-cysteine-S-conjugate + H2O = an L-cysteine-S-conjugate + acetate

Tanimoto, K.; Higashi, N.; Nishioka, M.; Ishikawa, K.; Taya, M. Characterization of thermostable aminoacylase from hyperthermophilic archaeon Pyrococcus horikoshii (2008), FEBS J., 275, 1140-1149.
Organisms: Pyrococcus horikoshii
Protein: PH0722 (O58453)
Substrates and products: N-acetyl-L-methionine + H2O -> acetate + L-methionine
Inhibitors (-): EDTA (inhibits PhoACY activity)
KM: 24.6 mM for N-acetyl-L-methionine
kcat: 370 s-1 for N-acetyl-L-methionine
Subunits: tetramer (4* 42000 SDS-PAGE, recombinant enzyme)
Molecular weight: 165000 Da (under native conditions, homotetrameric structure)
pH optimum: 7.5
pH range: 6-8.5
Temperature optimum: 90 °C
Temperature range: 60-100 °C
Cloning: expression in Escherichia coli
Purification: in 50 mM Tris/HCl-buffer, pH 8 and disrupted by ultrasonication
Names used: PhoACY

Ryazantsev, S.; Abuladze, N.; Newman, D.; Bondar, G.; Kurtz, I.; Pushkin, A. Structural characterization of dimeric murine aminoacylase III (2007), FEBS Lett., 581, 1898-1902.
Organisms: Mus musculus
Protein: Acy1 (Q99JW2)
Substrates and products: N-acetyl-S-benzyl-L-cysteine + H2O -> acetate + S-benzyl-L-cysteine
Specific activity: 9.4 µmol/min/mg (activity of the dimer toward S-benzyl-N-acetyl-L-cysteine); 11.7 µmol/min/mg (activity of the tetramer toward S-benzyl-N-acetyl-L-cysteine)
Source tissue: kidney
Names used: AAIII

Kim, S.H.; Zhou, H.M.; Yan, Y.B. Effects of hydroxypropyl cyclodextrins on the reactivation of SDS-denatured aminoacylase (2007), Int. J. Biol. Macromol., 40, 76-82.
Organisms: Sus scrofa
Source tissue: kidney

Liu, Z.; Zhen, Z.; Zuo, Z.; Wu, Y.; Liu, A.; Yi, Q.; Li, W. Probing the catalytic center of porcine aminoacylase 1 by site-directed mutagenesis, homology modeling and substrate docking (2006), J. Biochem., 139, 421-430.
Organisms: Sus scrofa
Protein: ACY1 (P37111)
Substrates and products: N-acetyl-L-methionine + H2O -> acetate + L-methionine
KM: 0.84 mM for N-alpha-acetyl-L-methionine (native porcine enzyme,25°C); 1.2 mM for N-alpha-acetyl-L-methionine (E309H-mutant, 25°C); 1.25 mM for N-alpha-acetyl-L-methionine (Wild type Rosetta (DE3),25°C); 2.12 mM for N-alpha-acetyl-L-methionine (R274A-mutant, 25°C); 2.21 mM for N-alpha-acetyl-L-methionine (H79A-mutant, 25°C); 2.23 mM for N-alpha-acetyl-L-methionine (E147A-mutant, 25°C); 2.36 mM for N-alpha-acetyl-L-methionine (E174A-mutant, 25°C); 2.45 mM for N-alpha-acetyl-L-methionine (H371A-mutant, 25°C); 2.52 mM for N-alpha-acetyl-L-methionine (D112A-mutant, 25°C); 3.82 mM for N-alpha-acetyl-L-methionine (H205L-mutant, 25°C); 4.34 mM for N-alpha-acetyl-L-methionine (E146A-mutant, 25°C); 4.57 mM for N-alpha-acetyl-L-methionine (N261A-mutant, 25°C)
Specific activity: 6.4 µmol/min/mg (H79A-mutant, 25°C); 9.2 µmol/min/mg (N261A-mutant, 25°C); 9.4 µmol/min/mg (D112A-mutant, 25°C); 10.3 µmol/min/mg (Wild type BL21 (DE3), 25°C); 13.6 µmol/min/mg (E146A-mutant, 25°C); 25.7 µmol/min/mg (E147A-mutant, 25°C); 32.6 µmol/min/mg (H371A-mutant, 25°C); 53.6 µmol/min/mg (E174A-mutant, 25°C); 78.5 µmol/min/mg (H205L-mutant, 25°C); 197 µmol/min/mg (R274A-mutant, 25°C); 203 µmol/min/mg (E309H-mutant, 25°C); 220 µmol/min/mg (Wild type Rosetta (DE3), 25°C); 287 µmol/min/mg (native porcine enzyme, 25°C)
Source tissue: kidney
Cloning: expression in E. coli
Names used: pAcy1

Lin, L.L.; Chen, M.H.; Chien, H.C.; Kan, S.C.; Chen, C.C.; Hu, H.Y.; Hsu, W.H. Characterization of a bifunctional aminoacylase/carboxypeptidase from radioresistant bacterium Deinococcus radiodurans R1 (2007), J. Biotechnol., 128, 322-334.
Organisms: Deinococcus radiodurans
Substrates and products: N-CBZ-Gly-Ala + H2O -> ?; N-Cbz-Gly-L-Ala + H2O -> ?
Metals and ions: CoCl2 (relative activity of ACY is 286.2% when dipicolinic acid is removed); CoCl2 (relative activity of ACY is 310% when EDTA is removed, 40.2% with EDTA); CuCl2 (relative activity of ACY is 22.9% when dipicolinic acid is removed); CuCl2 (relative activity of ACY is 26.4% when EDTA is removed); MnCl2 (relative activity of ACY is 125.3% when dipicolinic acid is removed); MnCl2 (relative activity of ACY is 203.5% when EDTA is removed); NiCl2 (relative activity of ACY is 180.5% when dipicolinic acid is removed); NiCl2 (relative activity of ACY is 200.1% when EDTA is removed); ZnCl2 (relative activity of ACY is 113.7% when EDTA is removed); ZnCl2 (relative activity of ACY is 90.8% when dipicolinic acid is removed)
Inhibitors (-): Nac-L-Met
Ki: 247 mM for Nac-L-Met
KM: 4.3 mM for N-CBZ-Gly-Ala
kcat: 2-8 s-1 for N-Cbz-Gly-L-Ala
Specific activity: 0.12 µmol/min/mg (N-acetyl-D-Phe 8 mM); 0.37 µmol/min/mg (N-CBZ-Ile-Pro 6 mM); 0.55 µmol/min/mg (for DR_ACY/CP); 0.55 µmol/min/mg (N-acetyl-L-Trp 8 mM); 1.16 µmol/min/mg (N-CBZ-Ala-Glu 6 mM); 1.74 µmol/min/mg (N-acetyl-L-homophenylalanine 8 mM); 2.49 µmol/min/mg (N-CBZ-L-Ser 6 mM); 2.52 µmol/min/mg (N-acetyl-L-Leu 8 mM); 2.95 µmol/min/mg (N-CBZ-L-Phe 6 mM); 5.27 µmol/min/mg (N-CBZ-Gly-Gly-Phe 6 mM); 5.32 µmol/min/mg (N-CBZ-L-Glu 6 mM); 5.58 µmol/min/mg (N-CBZ-L-His 6 mM); 5.73 µmol/min/mg (for ACY); 5.73 µmol/min/mg (N-acetyl-L-Met 8 mM); 6.84 µmol/min/mg (N-chloroacetyl-L-Phe 8 mM); 8.07 µmol/min/mg (N-CBZ-Gly-Leu 6 mM); 8.4 µmol/min/mg (N-acetyl-L-Phe 8 mM); 8.54 µmol/min/mg (N-CBZ-Ala-Met 6 mM); 10.7 µmol/min/mg (N-CBZ-Gly-Tyr 6 mM); 11.26 µmol/min/mg (N-acetyl-L-His 8 mM); 15.1 µmol/min/mg (N-CBZ-Gly-Ala 6 mM)
Molecular weight: 43000 Da (bifunctional DR_ACY/CP is purified by SDS-PAGE)
pH optimum: 8
pH range: 6-10
Temperature optimum: 40 °C
Temperature range: 40-60 °C
Cloning: expression in Escherichia coli
Names used: DR_ACY

Wardenga, R.; Hollmann, F.; Thum, O.; Bornscheuer, U. Functional expression of porcine aminoacylase 1 in E. coli using a codon optimized synthetic gene and molecular chaperones (2008), Appl. Microbiol. Biotechnol., 81, 721-729.
Organisms: Sus scrofa
Protein: ACY1 (P37111)
Substrates and products: N-acetyl-L-methionine + H2O -> acetic acid + L-methionine
KM: 5 mM for N-acetyl-L-methionine
Specific activity: 94 µmol/min/mg
Subunits: homodimer (2 * 45000 Da, SDS-PAGE)
Molecular weight: 45000 Da (2 * 45000 Da, SDS-PAGE); 950000 Da (native-PAGE)
Names used: aminoacylase 1; N-acyl-L-aminoacylase 1

Nishioka, M.; Tanimoto, K.; Higashi, N.; Fukada, H.; Ishikawa, K.; Taya, M. Alteration of metal ions improves the activity and thermostability of aminoacylase from hyperthermophilic archaeon Pyrococcus horikoshii (2008), Biotechnol. Lett., 30, 1639-1643.
Organisms: Pyrococcus horikoshii
Substrates and products: N-acetyl-L-methionine + H2O -> acetic acid + L-methionine
Metals and ions: Mn2+ (Zn2+ substituted by Mn2+: increased activity (substrate: N-acetyl-L-methionine)); Ni2+ (Zn2+ substituted by Ni2+: increased activity (substrate: N-acetyl-L-methionine)); Zn2+
Thermal stability: 90 °C (no loss of activity during 12 h (Zn2+)-enzyme, half-life time: 4 h (Mn2+)-enzyme, 12 h (Ni2+)-enzyme); 100 °C (half activity after 1 h (Zn2+)-enzyme)
Names used: L-aminoacylase

Zhong, Y.; Onuki, J.; Yamasaki, T.; Ogawa, O.; Akatsuka, S.; Toyokuni, S. Genome-wide analysis identifies a tumor suppressor role for aminoacylase 1 in iron-induced rat renal cell carcinoma (2009), Carcinogenesis, 30, 158-164.
Organisms: Rattus norvegicus
Protein: Acy1a (Q6AYS7)
Source tissue: renal cell carcinoma cell
Names used: aminoacylase 1

Tsirulnikov, K.; Abuladze, N.; Newman, D.; Ryazantsev, S.; Wolak, T.; Magilnick, N.; Koag, M.C.; Kurtz, I.; Pushkin, A. Mouse aminoacylase 3: a metalloenzyme activated by cobalt and nickel (2009), Biochim. Biophys. Acta, 1794, 1049-1057.
Organisms: Homo sapiens, Mus musculus
Natural substrates and products: AA1 similar to AA3 is involved in deacetylation of N-acetyl-aromatic amino acids and mercapturic acids [Mus musculus]; N-acetyl-1,2-dichlorovinyl-L-cysteine + H2O -> acetate + 1,2-dichlorovinyl-L-cysteine (a metabolite of a xenobiotic trichloroethylene, substrate of AA3) [Mus musculus, Homo sapiens]
Substrates and products: AA3 residues Arg63, Asp68, Asn70, Arg71, Glu177 and Tyr287 are potentially involved in catalysis/substrate binding [Mus musculus]; N-acetyl-L-tyrosine + H2O -> acetate + L-tyrosine [Mus musculus, Homo sapiens]
Metals and ions: Co2+ (three-dimensional modelling of Co2+ binding structure. AA3 is a metalloenzyme significantly activated by Co2+ and Ni2+. Cobalt increases the Vmax several times and decreases the Km of wild-type AA3. Co2+ can substitute for zinc ions in AA1 without a substantial loss of activity. Wild-type mouse AA3 expressed in Escherichia coli does not contain cobalt) [Mus musculus]; Mn2+ (Mn2+ can substitute for zinc ions in AA1 without a substantial loss of activity) [Mus musculus]; determination of metal contents, overview. Metal removal completely inactivates AA3, whereas addition of Zn2+, Mn2+ or Fe2+ restores initial activity. A putative metal binding site is formed by His21, Glu24 and His116. No effect on AA3 activity by Zn2+, Mn2+, Fe2+, Cd2+, Mg2+, Ca2+, K+ and Na+ [Mus musculus]; metal removal completely inactivates AA3, whereas addition of Zn2+, Mn2+ or Fe2+ restores initial activity [Homo sapiens]; Ni2+ (AA3 is a metalloenzyme significantly activated by Co2+ and Ni2+) [Mus musculus]; Zn2+ (required) [Homo sapiens]; Zn2+ (AA1 is a Zn2+ -metalloprotein containing stoichiometric amounts of this metal per monomer. Recombinant AA3 expressed in Escherichia coli contains 0.35 zinc atoms per monomer, but Zn2+ does not affect AA3 activity) [Mus musculus]
KM: kinetics of wild-type AA3 in presnece of different metal ions, overview [Mus musculus]
Source tissue: no AA3 in wild-type HEK-293 cells [Homo sapiens]; renal proximal tubule (high expression level of AA1 and AA3) [Mus musculus]; renal proximal tubule (high expression level of AA3) [Homo sapiens]
Variants: D68A (site-directed mutagenesis of AA3, the mutant is inactive) [Mus musculus]; E177A (site-directed mutagenesis of AA3, the mutant is inactive) [Mus musculus]; E24A (site-directed mutagenesis of AA3, metal content and activity compared to the wild-type enzyme, overview) [Mus musculus]; H116A (site-directed mutagenesis of AA3, metal content and activity compared to the wild-type enzyme, overview) [Mus musculus]; H21A (site-directed mutagenesis of AA3, metal content and activity compared to the wild-type enzyme, overview) [Mus musculus]; H21D (site-directed mutagenesis of AA3, metal content and activity compared to the wild-type enzyme, overview) [Mus musculus]; N70A (site-directed mutagenesis of AA3, the mutant is active) [Mus musculus]; R63A (site-directed mutagenesis of AA3, the mutant is inactive) [Mus musculus]; R71A (site-directed mutagenesis of AA3, the mutant is active) [Mus musculus]; Y287A (site-directed mutagenesis of AA3, the mutant is inactive) [Mus musculus]
pH optimum: 7.5 (assay at) [Mus musculus]
Cloning: expression in Escherichia coli [Mus musculus]; expression of His6-tagged AA3 in HEK-293 cells [Homo sapiens]
Names used: AA1 [Mus musculus]; AA3 [Mus musculus, Homo sapiens]; aminoacylase 1 [Mus musculus]; aminoacylase 3 [Mus musculus, Homo sapiens]

Wardenga, R.; Lindner, H.A.; Hollmann, F.; Thum, O.; Bornscheuer, U. Increasing the synthesis/hydrolysis ratio of aminoacylase 1 by site-directed mutagenesis (2010), Biochimie, 92, 102-109.
Organisms: Sus scrofa
Protein: ACY1 (P37111)
Natural substrates and products: pAcy1 catalyzes the highly stereoselective acylation of amino acids, a useful conversion for the preparation of optically pure N-acyl-L-amino acids, the catalytic base is E146. pAcy1 from pig kidney displays a marked preference for short-chain acyl moieties and non-branched aliphatic L-amino acids. Modeling of pAcy1 catalyzed N-acylation, overview; N-acetyl-L-methionine + H2O <=> acetate + L-methionine
Substrates and products: 3-(2-furyl)acryloyl-L-methionine + H2O -> 3-(2-furyl)acrylate + L-methionine; N-acetyl-L-methionine + H2O -> acetate + L-methionine
Specific activity: 2.9 µmol/min/mg (recombinant wild-type enzyme, substrate L-methionine, synthesis reaction, pH 6.0, 25°C); 77 µmol/min/mg (recombinant wild-type enzyme, substrate N-acetyl-L-methionine, hydrolytic reaction, pH 6.0, 25°C)
Source tissue: kidney
Variants: D346A (site-directed mutagenesis, mutation of D346 significantly reduces the rates of both N-actyl-L-Met synthesis and hydrolysis, by 4000fold, at pH 7.5, the pH optimum with substrate 3-(2-furyl)acryloyl-L-methionine is altered compared to the wild-type enzyme); D346E (site-directed mutagenesis, mutation of D346 significantly reduces the rates of both N-actyl-L-Met synthesis and hydrolysis at pH 7.5); D346N (site-directed mutagenesis, mutation of D346 significantly reduces the rates of both N-actyl-L-Met synthesis and hydrolysis at pH 7.5); D346Q (site-directed mutagenesis, mutation of D346 significantly reduces the rates of both N-actyl-L-Met synthesis and hydrolysis at pH 7.5, the pH optimum with substrate 3-(2-furyl)acryloyl-L-methionine is altered compared to the wild-type enzyme); E146A (site-directed mutagenesis, mutation of D346 significantly reduces the rates of both N-actyl-L-Met synthesis and hydrolysis at pH 7.5); E146D (site-directed mutagenesis, mutation of D346 significantly reduces the rates of both N-actyl-L-Met synthesis and hydrolysis at pH 7.5); E146N (site-directed mutagenesis, mutation of D346 significantly reduces the rates of both N-actyl-L-Met synthesis and hydrolysis at pH 7.5); E146Q (site-directed mutagenesis, mutation of D346 significantly reduces the rates of both N-actyl-L-Met synthesis and hydrolysis at pH 7.5)
Subunits: structural homology modeling, overview
pH optimum: 6 (synthesis of N-acetyl-L-methionine); 7.2 (hydrolysis of 3-(2-furyl)acryloyl-L-methionine)
pH range: 4.5-7.2 (activity range, substrate N-acetyl-L-methionine)
Temperature optimum: 25 °C (assay at)
Cloning: expression of pAcy1 in Escherichia coli strain BL21 (DE3)
Application: synthesis (pAcy1 catalyzes the highly stereoselective acylation of amino acids, a useful conversion for the preparation of optically pure N-acyl-L-amino acids, the enzyme acts as chiral catalyst)
Names used: aminoacylase 1; N-acyl-L-amino acid amidohydrolase; pAcy1

Dong, T.; Zhao, L.; Huang, Y.; Tan, X. Preparation of cross-linked aggregates of aminoacylase from Aspergillus melleus by using bovine serum albumin as an inert additive (2010), Biores. Technol., 101, 6569-6571.
Organisms: Aspergillus melleus
Natural substrates and products: aminoacylase catalyzes the hydrolysis of L-acyl-amino acids to produce the corresponding L-amino acid; N-acetyl-L-methionine + H2O -> acetate + L-methionine
KM: 0.964 mM for N-acetyl-L-methionine (pH 8.0, 40°C, native enzyme); 1.497 mM for N-acetyl-L-methionine (pH 8.0, 40°C, immobilized, cross-linked enzyme-bovine serum albumin aggregate)
Source tissue: commercial preparation
Variants: preparation of cross-linked aggregates of aminoacylase by using bovine serum albumin as an inert additive, cross-linking is conducted at varying glutaraldehyde to enzyme ratio. Cross-linked enzyme aggregates retain 82% of maximal activity in presence of bovine serum albumin, and 24% in its absence
pH optimum: 8 (assay at)
Temperature optimum: 40 °C (assay at)
Storage: 47°C, pH 8.0, 0.2% w/v, 0.1 M sodium phosphate buffer, no and 23% remaining activity for the free aminoacylase and the immobilized, cross-linked enzyme-bovine serum albumin aggregate, respectively, after 24 h

Koreishi, M.; Nakatani, Y.; Ooi, M.; Imanaka, H.; Imamura, K.; Nakanishi, K. Purification, characterization, molecular cloning, and expression of a new aminoacylase from Streptomyces mobaraensis that can hydrolyze N-(middle/long)-chain-fatty-acyl-L-amino acids as well as N-short-chain-acyl-L-amino acids (2009), Biosci. Biotechnol. Biochem., 73, 1940-1947.
Organisms: Streptomyces mobaraensis
Protein: SmAA (C9K2Z6) (SmAA (C9K2Z6): strain NBRC (IFO) 13819; SmAA (C9K2Z6): strain NBRC 13819)
Natural substrates and products: the enzyme shows high hydrolytic activity towards various N-acetyl-L-amino acids and N-(middle/long)-chain-fatty-acyl-L-amino acids with a preference for the acyl derivatives of L-Met, L-Ala, L-Cys, etc; N-acetyl-L-alanine + H2O -> acetate + L-alanine; N-acetyl-L-cysteine + H2O -> acetate + L-cysteine; N-acetyl-L-methionine + H2O -> acetate + L-methionine
Substrates and products: no activity towards N-acetyl-L-Lys, N-acetyl-L-Glu, N-acetyl-L-Pro, N-acetyl-L-Trp, N-acetyl-L-Tyr, N-lauroyl-L-Ile, N-lauroyl-L-Leu, N-lauroyl-L-Phe, N-lauroyl-L-Pro, N-lauroyl-L-Trp, N-lauroyl-L-Tyr, and N-lauroyl-L-Val; the enzyme hydrolyzes N-(middle/long)-chain-fatty-acyl-L-amino acids as well as N-short-chain-acyl-L-amino acids. Poor or no activity with N-acetyl-amino acids containing L-Lys, L-Asp, L-Cys, L-Pro, L-Trp, and L-Tyr, as well as with N-leuroyl-amino acids containing L-Arg, L-His, L-Asn, L-Ile, L-Leu, L-Phe, L-Pro, L-Trp, L-Tyr, and L-Val, substrate specificity, overview; N-Acetyl-Gly + H2O -> acetate + Gly; N-acetyl-L-Ala + H2O -> acetate + L-Ala; N-acetyl-L-Arg + H2O -> acetate + L-Arg; N-acetyl-L-arginine + H2O -> acetate + L-arginine; N-acetyl-L-Asn + H2O -> acetate + L-Asn; N-acetyl-L-Asp + H2O -> acetate + L-Asp; N-acetyl-L-asparagine + H2O -> acetate + L-asparagine; N-acetyl-L-Cys + H2O -> acetate + L-Cys; N-acetyl-L-Gln + H2O -> acetate + L-Gln; N-acetyl-L-glutamine + H2O -> acetate + L-glutamine; N-acetyl-L-histidine + H2O -> acetate + L-histidine; N-acetyl-L-Leu + H2O -> acetate + L-Leu; N-acetyl-L-leucine + H2O -> acetate + L-leucine; N-acetyl-L-Met + H2O -> acetate + L-Met (highest activity); N-acetyl-L-methionine + H2O -> acetate + L-methionine (preferred substrate); N-acetyl-L-Phe + H2O -> acetate + L-Phe; N-acetyl-L-phenylalanine + H2O -> acetate + L-phenylalanine; N-acetyl-L-Val + H2O -> acetate + L-Val; N-acetyl-L-valine + H2O -> acetate + L-valine; N-butyryl-L-Met + H2O -> butanoate + L-Met; N-butyryl-L-methionine + H2O -> butyrate + L-methionine; N-decanoyl-L-Met + H2O -> decanoate + L-Met; N-decanoyl-L-methionine + H2O -> decanoate + L-methionine; N-hexanoyl-L-Met + H2O -> hexanoate + L-Met; N-hexanoyl-L-methionine + H2O -> hexanoate + L-methionine; N-lauroyl-Gly + H2O -> laurate + Gly; N-lauroyl-L-Ala + H2O -> laurate + L-Ala; N-lauroyl-L-Arg + H2O -> laurate + L-Arg; N-lauroyl-L-Asn + H2O -> laurate + L-Asn; N-lauroyl-L-Cys + H2O -> laurate + L-Cys; N-lauroyl-L-His + H2O -> laurate + L-His; N-lauroyl-L-Lys + H2O -> laurate + L-Lys; N-lauroyl-L-Met + H2O -> laurate + L-Met; N-lauroyl-L-Ser + H2O -> laurate + L-Ser; N-lauryl-glycine + H2O -> laurate + glycine; N-lauryl-L-alanine + H2O -> laurate + L-alanine; N-lauryl-L-cysteine + H2O -> laurate + L-cysteine; N-lauryl-L-lysine + H2O -> laurate + L-lysine; N-lauryl-L-methionine + H2O -> laurate + L-methionine; N-lauryl-L-serine + H2O -> laurate + L-serine; N-myristoyl-L-Met + H2O -> myristate + L-Met; N-myristoyl-L-methionine + H2O -> myristate + L-methionine; N-octanoyl-L-Met + H2O -> octanoate + L-Met; N-octanoyl-L-methionine + H2O -> octanoate + L-methionine; N-palmitoyl-L-Met + H2O -> palmitate + L-Met; N-palmitoyl-L-methionine + H2O -> palmitate + L-methionine
Metals and ions: the enzyme activity is not affected by Ca2+ or Mg2+ at 0.5 mM; Ni2+ (110% relative activity at 0.005 mM); Zn2+ (120% relative activity at 0.0005 mM); Zn2+ (activates 57% at 500 nM, 20% at 0.005 mM, but inhibits 61% at 2.5 mM)
Inhibitors (-): 1,10-phenanthroline (10% residual activity at 1 mM; 90% inhibition at 1 mM); 2-mercaptoethanol (20% inhibition at 1 mM; 81% residual activity at 1 mM); Ca2+ (86% residual activity at 0.005 mM); Co2+ (82% residual activity at 0.005 mM; slight inhibition at 0.5 mM); Cu2+ (93% residual activity at 0.005 mM; slight inhibition at 0.5 mM); Fe2+ (86% residual activity at 0.005 mM; 90% inhibition at 0.5 mM); iodoacetamide (15% inhibition at 1 mM; 85% residual activity at 1 mM); Mg2+ (96% residual activity at 0.005 mM); Mn2+ (88% residual activity at 0.005 mM; slight inhibition at 0.5 mM); the activity of the recombinant enzyme is not influenced by dithiothreitol, reduced glutathione, EDTA, p-chloromercuribenzoic acid, and L-Cys; Ni2+ (slight inhibition at 0.5 mM); Zn2+ (activates 57% at 500 nM, 20% at 0.005 mM, but inhibits 61% at 2.5 mM; slight inhibition at 0.5 mM; the relative remaining activity is decreased to 39% by incubation with 2.5 mM Zn2+)
KM: 11.3 mM for N-acetyl-L-Met (recombinant enzyme, at 37°C, pH not specified in the publication)
Specific activity: substrate specificities of recombinant and native enzyme, overview; 0.89 µmol/min/mg (native wild-type enzyme, culture supernatant, substrate N-acetyl-L-methionine, pH 7.5, 37°C); 0.89 µmol/min/mg (recombinant wild-type enzyme, culture supernatant, substrate N-acetyl-L-methionine, pH 7.5, 37°C); 4 µmol/min/mg (using N-lauroyl-L-Arg as substrate, at 37°C, pH not specified in the publication); 6 µmol/min/mg (using N-lauroyl-L-Asn as substrate, at 37°C, pH not specified in the publication); 6 µmol/min/mg (using N-lauroyl-L-His as substrate, at 37°C, pH not specified in the publication); 8 µmol/min/mg (using N-acetyl-Gly as substrate, at 37°C, pH not specified in the publication); 8 µmol/min/mg (using N-acetyl-L-Asp as substrate, at 37°C, pH not specified in the publication); 14 µmol/min/mg (using N-acetyl-L-Gln as substrate, at 37°C, pH not specified in the publication); 14 µmol/min/mg (using N-lauroyl-L-Lys as substrate, at 37°C, pH not specified in the publication); 17 µmol/min/mg (using N-lauroyl-L-Cys as substrate, at 37°C, pH not specified in the publication); 19 µmol/min/mg (using N-acetyl-L-Phe as substrate, at 37°C, pH not specified in the publication); 24 µmol/min/mg (using N-acetyl-L-Val as substrate, at 37°C, pH not specified in the publication); 31 µmol/min/mg (using N-acetyl-L-Asn as substrate, at 37°C, pH not specified in the publication); 34 µmol/min/mg (using N-lauroyl-Gly as substrate, at 37°C, pH not specified in the publication); 36 µmol/min/mg (using N-lauroyl-L-Ser as substrate, at 37°C, pH not specified in the publication); 59 µmol/min/mg (using N-acetyl-L-His as substrate, at 37°C, pH not specified in the publication); 60 µmol/min/mg (using N-acetyl-L-Leu as substrate, at 37°C, pH not specified in the publication); 66 µmol/min/mg (using N-acetyl-L-Arg as substrate, at 37°C, pH not specified in the publication); 72 µmol/min/mg (using 3 mM N-lauroyl-L-Met as substrate, at 37°C, pH not specified in the publication); 89 µmol/min/mg (using 3 mM N-decanoyl-L-Met as substrate, at 37°C, pH not specified in the publication); 96 µmol/min/mg (purified recombinant wild-type enzyme, substrate N-lauryl-L-alanine, pH 7.5, 37°C); 96 µmol/min/mg (using N-lauroyl-L-Ala as substrate, at 37°C, pH not specified in the publication); 105 µmol/min/mg (using 3 mM N-palmitoyl-L-Met as substrate, at 37°C, pH not specified in the publication); 106 µmol/min/mg (using 3 mM N-myristoyl-L-Met as substrate, at 37°C, pH not specified in the publication); 169 µmol/min/mg (using 3 mM N-butyryl-L-Met as substrate, at 37°C, pH not specified in the publication); 173 µmol/min/mg (using 3 mM N-acetyl-L-Met as substrate, at 37°C, pH not specified in the publication); 175 µmol/min/mg (using 3 mM N-hexanoyl-L-Met as substrate, at 37°C, pH not specified in the publication); 194 µmol/min/mg (using N-acetyl-L-Ala as substrate, at 37°C, pH not specified in the publication); 251 µmol/min/mg (using 3 mM N-octanoyl-L-Met as substrate, at 37°C, pH not specified in the publication); 412 µmol/min/mg (purified recombinant wild-type enzyme, substrate N-acetyl-L-cysteine, pH 7.5, 37°C); 412 µmol/min/mg (using N-acetyl-L-Cys as substrate, at 37°C, pH not specified in the publication); 440 µmol/min/mg (purified native wild-type enzyme, substrate N-acetyl-L-methionine, pH 7.5, 37°C); 530 µmol/min/mg (purified recombinant wild-type enzyme, substrate N-acetyl-L-methionine, pH 7.5, 37°C); 530 µmol/min/mg (using 15 mM N-acetyl-L-Met as substrate, at 37°C, pH not specified in the publication)
Subunits: monomer (1 * 55000); monomer (1 * 55000, purified wild type enzyme, SDS-PAGE)
Molecular weight: 50000 Da (SDS-PAGE); 55000 Da; 55000 Da (blue native PAGE)
pH optimum: 7.5
Temperature optimum: 50 °C; 50 °C (at pH 7.5)
Cloning: DNA and amino acid sequence determination and analysis, sequence comparisons, subcloning in Escherichia coli strain DH5alpha, expression in Streptomyces lividans strain TK24 resulting in 42fold higher activity compared to the native wild-type Streptomyces mobaraensis strain; expressed in Streptomyces lividans strain TK24
Purification: ammonium sulfate precipitation, octyl-Sepharose column chromatography, HiTrap chelating column chromatography, and DEAE Sephadex A-50 ion exchange chromatography; Streptomyces lividans strain TK24, native enzyme 494fold from by ammonium sulfate fractionation, anion exchange chromatography, and hydrophobic interaction chromatography
Names used: the enzyme belongs to the peptidase M20 family; N-acyl-L-amino-acid amidohydrolase

Gan, M.; He, D.; Fan, C.; Zhao, H.; Guan, J. Optical resolution and separation of D-aromatic amino acid by aminoacylase from Aspergillus oryzae (2009), Chin. J. Appl. Environ. Biol., 15, 734-736.
Organisms: Aspergillus oryzae
Natural substrates and products: N-acetyl-L-phenylalanine + H2O -> acetate + L-phenylalanine
Substrates and products: N-acetyl-L-phenylalanine + H2O -> acetate + L-phenylalanine (the reaction is highly stereoselective)
Application: synthesis (the enzyme can be used for production of optically pure L-Phe and D-Phe by usage of N-acetylated DL-Phe, which is hydrolyzed stereospecifically to L-Phe, the remaining N-acetyl-D-Phe can be chemically hydrolyzed to D-Phe. The method can also be applied to racemic Trp and Tyr)

Hsieh, J.M.; Tsirulnikov, K.; Sawaya, M.R.; Magilnick, N.; Abuladze, N.; Kurtz, I.; Abramson, J.; Pushkin, A. Structures of aminoacylase 3 in complex with acetylated substrates (2010), Proc. Natl. Acad. Sci. USA, 107, 17962-17967.
Organisms: Mus musculus
Substrates and products: N-acetyl-L-aspartate + H2O -> acetate + L-aspartate (no activity of wild type protein, mutant E167R protein shows activity); N-acetyl-L-tyrosine + H2O -> acetate + L-tyrosine; N-acetyl-S-1,2-dichlorovinyl-L-cysteine + H2O -> acetate + S-1,2-dichlorovinyl-L-cysteine
Inhibitors (-): L-benzylsuccinate
Ki: 0.025 mM for L-benzylsuccinate (pH not specified in the publication, temperature not specified in the publication)
kcat: 0.1 s-1 for N-acetyl-L-aspartate (E167R mutant protein, pH not specified in the publication, temperature not specified in the publication); 0.6 s-1 for N-acetyl-L-tyrosine (E167R mutant protein, pH not specified in the publication, temperature not specified in the publication)
Variants: E167R (involved in substrate specificity); E177A (catalytically inactive but maintained the structural integrity of active site); E177D (reduces the kcat value more than threefold)
Crystal structure: hanging drop vapor diffusion technique
Purification: StrepTactin Sepharose
Names used: aminoacylase 3

Stocker, P.; Brunel, J.; de Rezende, L.; -do Amaral, A.; Morelli, X.; Roche, P.; Vidal, N.; Giardina, T.; Perrier, J. Aminoacylase 1-catalysed deacetylation of bioactives epoxides mycotoxin-derived mercapturates; 3,4-epoxyprecocenes as models of cytotoxic epoxides (2012), Biochimie, 94, 1668-1675.
Organisms: Homo sapiens, Sus scrofa
Protein: ACY1 (P37111) [Sus scrofa]
Substrates and products: 2-acetylamino-3-((1S,2S)-2-hydroxycyclohexylsulfanyl)-propionic acid + H2O -> S-[(1S,2S)-2-hydroxycyclohexyl]cysteine + acetate [Homo sapiens, Sus scrofa]; 2-acetylamino-3-((1S,2S)-2-hydroxycyclooctylsulfanyl)-propionic acid + H2O -> S-[(1S,2S)-2-hydroxycyclooctyl]cysteine + acetate [Sus scrofa]; 2-acetylamino-3-((3S,4S)-3-hydroxy-2,2-dimethyl-chroman-4-ylsulfanyl)-propionic acid + H2O -> S-[(3S,4S)-3-hydroxy-2,2-dimethyl-3,4-dihydro-2H-chromen-4-yl]cysteine + acetate [Homo sapiens, Sus scrofa]; 2-acetylamino-3-[(S)-1-((R)-hydroxyphenyl-methyl)-2-oxo-2-phenyl-ethylsulfanyl]-propionic acid + H2O -> S-[(1R,2R)-1-hydroxy-3-oxo-1,3-diphenylpropan-2-yl]cysteine + acetate [Homo sapiens, Sus scrofa]; N-acetyl-L-Cys + H2O -> acetate + L-Cys [Homo sapiens]; N-acetyl-L-Cys + H2O -> L-Cys + acetate [Sus scrofa]; N-acetyl-L-Met + H2O -> acetate + L-Met [Homo sapiens]; N-acetyl-L-Met + H2O -> L-Met + acetate [Sus scrofa]; N-acetyl-L-Val + H2O -> L-Val + acetate [Sus scrofa]
KM: 0.1 mM for 2-acetylamino-3-((1S,2S)-2-hydroxy-2,2-dimethyl-chroman-4-ylsulfanyl)-propionic acid (analysis by TNBS (2,4,6-trinitrobenzenesulphonic acid) assay, pH 7.6, 37°C) [Sus scrofa]; 0.15 mM for 2-acetylamino-3-((1S,2S)-2-hydroxy-2,2-dimethyl-chroman-4-ylsulfanyl)-propionic acid (analysis by HPLC, pH 7.6, 37°C) [Sus scrofa]; 0.2 mM for N-acetyl-L-Met (analysis by HPLC, pH 7.6, 37°C) [Sus scrofa]; 0.2 mM for 2-acetylamino-3-((1S,2S)-2-hydroxy-2,2-dimethyl-chroman-4-ylsulfanyl)-propionic acid (analysis by HPLC, pH 7.6, 37°C) [Homo sapiens]; 0.2 mM for 2-acetylamino-3-[(S)-1-((R)-hydroxyphenyl-methyl)-2-oxo-2-phenyl-ethylsulfanyl]-propionic acid (analysis by TNBS (2,4,6-trinitrobenzenesulphonic acid) assay, pH 7.6, 37°C) [Sus scrofa]; 0.3 mM for 2-acetylamino-3-((1S,2S)-2-hydroxycyclohexylsulfanyl)-propionic acid (analysis by HPLC, pH 7.6, 37°C) [Sus scrofa]; 0.3 mM for 2-acetylamino-3-[(S)-1-((R)-hydroxyphenyl-methyl)-2-oxo-2-phenyl-ethylsulfanyl]-propionic acid (analysis by HPLC, pH 7.6, 37°C) [Homo sapiens]; 0.3 mM for N-acetyl-L-Met (analysis by TNBS (2,4,6-trinitrobenzenesulphonic acid) assay, pH 7.6, 37°C) [Sus scrofa]; 0.4 mM for N-acetyl-L-Cys (analysis by HPLC, pH 7.6, 37°C) [Sus scrofa]; 0.4 mM for 2-acetylamino-3-[(S)-1-((R)-hydroxyphenyl-methyl)-2-oxo-2-phenyl-ethylsulfanyl]-propionic acid (analysis by HPLC, pH 7.6, 37°C) [Sus scrofa]; 0.4 mM for N-acetyl-L-Val (analysis by HPLC, pH 7.6, 37°C) [Sus scrofa]; 0.5 mM for N-acetyl-L-Cys (analysis by HPLC, pH 7.6, 37°C) [Homo sapiens]; 0.5 mM for N-acetyl-L-Met (analysis by HPLC, pH 7.6, 37°C) [Homo sapiens]; 0.5 mM for 2-acetylamino-3-((1S,2S)-2-hydroxycyclohexylsulfanyl)-propionic acid (analysis by HPLC, pH 7.6, 37°C) [Homo sapiens]; 0.5 mM for N-acetyl-L-Cys (analysis by TNBS (2,4,6-trinitrobenzenesulphonic acid) assay, pH 7.6, 37°C) [Sus scrofa]; 0.5 mM for 2-acetylamino-3-((1S,2S)-2-hydroxycyclohexylsulfanyl)-propionic acid (analysis by TNBS (2,4,6-trinitrobenzenesulphonic acid) assay, pH 7.6, 37°C) [Sus scrofa]; 0.5 mM for N-acetyl-L-Val (analysis by TNBS (2,4,6-trinitrobenzenesulphonic acid) assay, pH 7.6, 37°C) [Sus scrofa]; 1 mM for 2-acetylamino-3-((3S,4S)-2-hydroxycyclooctylsulfanyl)-propionic acid (analysis by HPLC, pH 7.6, 37°C) [Sus scrofa]
kcat: 1.7 s-1 for N-acetyl-L-Val (analysis by HPLC, pH 7.6, 37°C) [Sus scrofa]; 2 s-1 for N-acetyl-L-Val (analysis by TNBS (2,4,6-trinitrobenzenesulphonic acid) assay, pH 7.6, 37°C) [Sus scrofa]; 3 s-1 for 2-acetylamino-3-((3S,4S)-2-hydroxycyclooctylsulfanyl)-propionic acid (analysis by HPLC, pH 7.6, 37°C) [Sus scrofa]; 9 s-1 for N-acetyl-L-Cys (analysis by HPLC, pH 7.6, 37°C) [Sus scrofa]; 18 s-1 for N-acetyl-L-Cys (analysis by TNBS (2,4,6-trinitrobenzenesulphonic acid) assay, pH 7.6, 37°C) [Sus scrofa]; 19 s-1 for N-acetyl-L-Met (analysis by HPLC, pH 7.6, 37°C) [Sus scrofa]; 19.5 s-1 for 2-acetylamino-3-[(S)-1-((R)-hydroxyphenyl-methyl)-2-oxo-2-phenyl-ethylsulfanyl]-propionic acid (analysis by HPLC, pH 7.6, 37°C) [Sus scrofa]; 21 s-1 for 2-acetylamino-3-[(S)-1-((R)-hydroxyphenyl-methyl)-2-oxo-2-phenyl-ethylsulfanyl]-propionic acid (analysis by TNBS (2,4,6-trinitrobenzenesulphonic acid) assay, pH 7.6, 37°C) [Sus scrofa]; 26 s-1 for 2-acetylamino-3-((1S,2S)-2-hydroxycyclohexylsulfanyl)-propionic acid (analysis by TNBS (2,4,6-trinitrobenzenesulphonic acid) assay, pH 7.6, 37°C) [Sus scrofa]; 30 s-1 for N-acetyl-L-Cys (analysis by HPLC, pH 7.6, 37°C) [Homo sapiens]; 30 s-1 for 2-acetylamino-3-((1S,2S)-2-hydroxycyclohexylsulfanyl)-propionic acid (analysis by HPLC, pH 7.6, 37°C) [Sus scrofa]; 30 s-1 for N-acetyl-L-Met (analysis by TNBS (2,4,6-trinitrobenzenesulphonic acid) assay, pH 7.6, 37°C) [Sus scrofa]; 45 s-1 for 2-acetylamino-3-((1S,2S)-2-hydroxy-2,2-dimethyl-chroman-4-ylsulfanyl)-propionic acid (analysis by HPLC, pH 7.6, 37°C) [Sus scrofa]; 50 s-1 for 2-acetylamino-3-((1S,2S)-2-hydroxy-2,2-dimethyl-chroman-4-ylsulfanyl)-propionic acid (analysis by TNBS (2,4,6-trinitrobenzenesulphonic acid) assay, pH 7.6, 37°C) [Sus scrofa]; 65 s-1 for N-acetyl-L-Met (analysis by HPLC, pH 7.6, 37°C) [Homo sapiens]; 80 s-1 for 2-acetylamino-3-[(S)-1-((R)-hydroxyphenyl-methyl)-2-oxo-2-phenyl-ethylsulfanyl]-propionic acid (analysis by HPLC, pH 7.6, 37°C) [Homo sapiens]; 120 s-1 for 2-acetylamino-3-((1S,2S)-2-hydroxycyclohexylsulfanyl)-propionic acid (analysis by HPLC, pH 7.6, 37°C) [Homo sapiens]; 150 s-1 for 2-acetylamino-3-((1S,2S)-2-hydroxy-2,2-dimethyl-chroman-4-ylsulfanyl)-propionic acid (analysis by HPLC, pH 7.6, 37°C) [Homo sapiens]
kcat/KM: 3 mM-1 s-1 for 2-acetylamino-3-((3S,4S)-2-hydroxycyclooctylsulfanyl)-propionic acid (analysis by HPLC, pH 7.6, 37°C) [Sus scrofa]; 4 mM-1 s-1 for N-acetyl-L-Val (analysis by TNBS (2,4,6-trinitrobenzenesulphonic acid) assay, pH 7.6, 37°C) [Sus scrofa]; 4.3 mM-1 s-1 for N-acetyl-L-Val (analysis by HPLC, pH 7.6, 37°C) [Sus scrofa]; 23 mM-1 s-1 for N-acetyl-L-Cys (analysis by HPLC, pH 7.6, 37°C) [Sus scrofa]; 36 mM-1 s-1 for N-acetyl-L-Cys (analysis by TNBS (2,4,6-trinitrobenzenesulphonic acid) assay, pH 7.6, 37°C) [Sus scrofa]; 49 mM-1 s-1 for 2-acetylamino-3-[(S)-1-((R)-hydroxyphenyl-methyl)-2-oxo-2-phenyl-ethylsulfanyl]-propionic acid (analysis by HPLC, pH 7.6, 37°C) [Sus scrofa]; 52 mM-1 s-1 for 2-acetylamino-3-((1S,2S)-2-hydroxycyclohexylsulfanyl)-propionic acid (analysis by TNBS (2,4,6-trinitrobenzenesulphonic acid) assay, pH 7.6, 37°C) [Sus scrofa]; 60 mM-1 s-1 for N-acetyl-L-Cys (analysis by HPLC, pH 7.6, 37°C) [Homo sapiens]; 95 mM-1 s-1 for N-acetyl-L-Met (analysis by HPLC, pH 7.6, 37°C) [Sus scrofa]; 100 mM-1 s-1 for 2-acetylamino-3-((1S,2S)-2-hydroxycyclohexylsulfanyl)-propionic acid (analysis by HPLC, pH 7.6, 37°C) [Sus scrofa]; 100 mM-1 s-1 for N-acetyl-L-Met (analysis by TNBS (2,4,6-trinitrobenzenesulphonic acid) assay, pH 7.6, 37°C) [Sus scrofa]; 110 mM-1 s-1 for 2-acetylamino-3-[(S)-1-((R)-hydroxyphenyl-methyl)-2-oxo-2-phenyl-ethylsulfanyl]-propionic acid (analysis by TNBS (2,4,6-trinitrobenzenesulphonic acid) assay, pH 7.6, 37°C) [Sus scrofa]; 130 mM-1 s-1 for N-acetyl-L-Met (analysis by HPLC, pH 7.6, 37°C) [Homo sapiens]; 240 mM-1 s-1 for 2-acetylamino-3-((1S,2S)-2-hydroxycyclohexylsulfanyl)-propionic acid (analysis by HPLC, pH 7.6, 37°C) [Homo sapiens]; 270 mM-1 s-1 for 2-acetylamino-3-[(S)-1-((R)-hydroxyphenyl-methyl)-2-oxo-2-phenyl-ethylsulfanyl]-propionic acid (analysis by HPLC, pH 7.6, 37°C) [Homo sapiens]; 300 mM-1 s-1 for 2-acetylamino-3-((1S,2S)-2-hydroxy-2,2-dimethyl-chroman-4-ylsulfanyl)-propionic acid (analysis by HPLC, pH 7.6, 37°C) [Sus scrofa]; 500 mM-1 s-1 for 2-acetylamino-3-((1S,2S)-2-hydroxy-2,2-dimethyl-chroman-4-ylsulfanyl)-propionic acid (analysis by TNBS (2,4,6-trinitrobenzenesulphonic acid) assay, pH 7.6, 37°C) [Sus scrofa]; 750 mM-1 s-1 for 2-acetylamino-3-((1S,2S)-2-hydroxy-2,2-dimethyl-chroman-4-ylsulfanyl)-propionic acid (analysis by HPLC, pH 7.6, 37°C) [Homo sapiens]
Source tissue: kidney [Sus scrofa]
Subunits: homodimer [Homo sapiens, Sus scrofa]
Purification: commercial preparation [Homo sapiens, Sus scrofa]
Names used: aminoacylase 1 [Homo sapiens, Sus scrofa]; N-acyl-L-amino acid hydrolase [Homo sapiens, Sus scrofa]